p97/VCP-VIMP-DERL1-DERL2-HRD1-SEL1L complex

Organism: Homo sapiens

Subunits:
Derlin-1 (DERL1, UniProt Q9BUN8). Functional component of endoplasmic reticulum-associated degradation (ERAD) for misfolded lumenal proteins. May act by forming a channel that allows the retrotranslocation of misfolded proteins into the cytosol where they are ubiquitinated and degraded by the proteasome. May mediate the interaction between VCP and the degradation substrate. In case of infection by cytomegaloviruses, it plays a central role in the export from the ER and subsequent degradation of MHC class I heavy chains via its interaction with US11 viral protein, which recognizes and associates with MHC class I heavy chains. Also participates in the degradation process of misfolded cytomegalovirus US2 protein.
Derlin-2 (DERL2, UniProt Q9GZP9). Functional component of endoplasmic reticulum-associated degradation (ERAD) for misfolded lumenal glycoproteins, but not that of misfolded nonglycoproteins. May act by forming a channel that allows the retrotranslocation of misfolded glycoproteins into the cytosol where they are ubiquitinated and degraded by the proteasome. May mediate the interaction between VCP and the degradation substrate. In contrast to DERL1, it is not involved in the degradation of MHC class I heavy chains following infection by cytomegaloviruses. May play a role in cell proliferation.
Protein sel-1 homolog 1 (SEL1L, UniProt Q9UBV2). May play a role in Notch signaling (By similarity). May be involved in the endoplasmic reticulum quality control (ERQC) system also called ER-associated degradation (ERAD) involved in ubiquitin-dependent degradation of misfolded endoplasmic reticulum proteins.
Selenoprotein S (SELS, UniProt Q9BQE4). Involved in the degradation process of misfolded endoplasmic reticulum (ER) luminal proteins. Participates in the transfer of misfolded proteins from the ER to the cytosol, where they are destroyed by the proteasome in a ubiquitin-dependent manner. Probably acts by serving as a linker between DERL1, which mediates the retrotranslocation of misfolded proteins into the cytosol, and the ATPase complex VCP, which mediates the translocation and ubiquitination
E3 ubiquitin-protein ligase synoviolin (SYVN1, UniProt Q86TM6), EC 6.3.2.-. Acts as an E3 ubiquitin-protein ligase which accepts ubiquitin specifically from endoplasmic reticulum-associated UBC7 E2 ligase and transfers it to substrates, promoting their degradation. Component of the endoplasmic reticulum quality control (ERQC) system also called ER-associated degradation (ERAD) involved in ubiquitin-dependent degradation of misfolded endoplasmic reticulum proteins. Also promotes the degradation of normal but naturally short-lived proteins such as SGK. Protects cells from ER stress-induced apoptosis. Protects neurons from apoptosis induced by polyglutamine-expanded huntingtin (HTT) or unfolded GPR37 by promoting their degradation. Sequesters TP53 in the cytoplasm and promotes its degradation, thereby negatively regulating its biological function in transcription, cell cycle regulation and apoptosis
Transitional endoplasmic reticulum ATPase (VCP, UniProt P55072), EC 3.6.4.6. Necessary for the fragmentation of Golgi stacks during mitosis and for their reassembly after mitosis. Involved in the formation of the transitional endoplasmic reticulum (tER). The transfer of membranes from the endoplasmic reticulum to the Golgi apparatus occurs via 50-70 nm transition vesicles which derive from part-rough, part-smooth transitional elements of the endoplasmic reticulum (tER). Vesicle budding from the tER is an ATP-dependent process. The ternary complex containing UFD1L, VCP and NPLOC4 binds ubiquitinated proteins and is necessary for the export of misfolded proteins from the ER to the cytoplasm, where they are degraded by the proteasome. The NPLOC4-UFD1L-VCP complex regulates spindle disassembly at the end of mitosis and is necessary for the formation of a closed nuclear envelope. Regulates E3 ubiquitin-protein ligase activity of RNF19A (By similarity). Component of the VCP/p97-AMFR/gp78 complex that participates in the final step of the sterol-mediated ubiquitination and endoplasmic reticulum-associated degradation (ERAD) of HMGCR. Also involved in DNA damage response: recruited to double-strand breaks (DSBs) sites in a RNF8- and RNF168-dependent manner and promotes the recruitment of TP53BP1 at DNA damage sites. Recruited to stalled replication forks by SPRTN: may act by mediating extraction of DNA polymerase eta (POLH) to prevent excessive translesion DNA synthesis and limit the incidence of mutations induced by DNA damage.